Organism: Streptococcus pyogenes serotype M28 (strain MGAS6180)

Member: D-alanine--D-alanine ligase, gene ddl (M28_Spy1152), UniProt Q48SP8, EC 6.3.2.4
  2 D-alanine + ATP = D-alanyl-D-alanine + ADP + phosphate + H(+) [RHEA:11224]
  Cofactors: Mg(2+), Mn(2+)
  Location: Cytoplasm
  Function: Cell wall formation.
  Evidence for the pathway: by sequence model
Member: Phospho-N-acetylmuramoyl-pentapeptide-transferase, gene mraY (M28_Spy1407), UniProt Q48RZ3, EC 2.7.8.13
  UDP-N-acetyl-alpha-D-muramoyl-L-alanyl-gamma-D-glutamyl-L-lysyl-D-alanyl-D-alanine + di-trans,octa-cis-undecaprenyl phosphate = Mur2Ac(oyl-L-Ala-gamma-D-Glu-L-Lys-D-Ala-D-Ala)-di-trans,octa-cis-undecaprenyl diphosphate + UMP [RHEA:21920]
  Cofactors: Mg(2+)
  Location: Cell membrane; Multi-pass membrane protein
  Evidence for the pathway: by sequence model
Member: UDP-N-acetylglucosamine 1-carboxyvinyltransferase 1, gene murA1 (M28_Spy0562), UniProt Q48UD0, EC 2.5.1.7
  phosphoenolpyruvate + UDP-N-acetyl-alpha-D-glucosamine = UDP-N-acetyl-3-O-(1-carboxyvinyl)-alpha-D-glucosamine + phosphate [RHEA:18681]
  Location: Cytoplasm
  Function: Cell wall formation. Adds enolpyruvyl to UDP-N-acetylglucosamine.
  Evidence for the pathway: by sequence model
Member: UDP-N-acetylglucosamine 1-carboxyvinyltransferase 2, gene murA2 (M28_Spy1099), UniProt Q48SU8, EC 2.5.1.7
  phosphoenolpyruvate + UDP-N-acetyl-alpha-D-glucosamine = UDP-N-acetyl-3-O-(1-carboxyvinyl)-alpha-D-glucosamine + phosphate [RHEA:18681]
  Location: Cytoplasm
  Function: Cell wall formation. Adds enolpyruvyl to UDP-N-acetylglucosamine.
  Evidence for the pathway: by sequence model
Member: UDP-N-acetylenolpyruvoylglucosamine reductase, gene murB (M28_Spy0802), UniProt Q48TP5, EC 1.3.1.98
  UDP-N-acetyl-alpha-D-muramate + NADP(+) = UDP-N-acetyl-3-O-(1-carboxyvinyl)-alpha-D-glucosamine + NADPH + H(+) [RHEA:12248]
  Cofactors: FAD
  Location: Cytoplasm
  Function: Cell wall formation.
  Evidence for the pathway: by sequence model
Member: UDP-N-acetylmuramate--L-alanine ligase, gene murC (M28_Spy0282), UniProt Q48V60, EC 6.3.2.8
  UDP-N-acetyl-alpha-D-muramate + L-alanine + ATP = UDP-N-acetyl-alpha-D-muramoyl-L-alanine + ADP + phosphate + H(+) [RHEA:23372]
  Location: Cytoplasm
  Evidence for the pathway: by sequence model
Member: UDP-N-acetylmuramoylalanine--D-glutamate ligase, gene murD (M28_Spy1192), UniProt Q48SK8, EC 6.3.2.9
  UDP-N-acetyl-alpha-D-muramoyl-L-alanine + D-glutamate + ATP = UDP-N-acetyl-alpha-D-muramoyl-L-alanyl-D-glutamate + ADP + phosphate + H(+) [RHEA:16429]
  Location: Cytoplasm
  Evidence for the pathway: by sequence model
Member: UDP-N-acetylmuramoyl-L-alanyl-D-glutamate--L-lysine ligase, gene murE (M28_Spy0314), UniProt Q48V28, EC 6.3.2.7
  UDP-N-acetyl-alpha-D-muramoyl-L-alanyl-D-glutamate + L-lysine + ATP = UDP-N-acetyl-alpha-D-muramoyl-L-alanyl-gamma-D-glutamyl-L-lysine + ADP + phosphate + H(+) [RHEA:17969]
  Location: Cytoplasm
  Function: Catalyzes the addition of L-lysine to the nucleotide precursor UDP-N-acetylmuramoyl-L-alanyl-D-glutamate (UMAG) in the biosynthesis of bacterial cell-wall peptidoglycan.
  Evidence for the pathway: by sequence model
Member: UDP-N-acetylglucosamine--N-acetylmuramyl-(pentapeptide) pyrophosphoryl-undecaprenol N-acetylglucosamine transferase, gene murG (M28_Spy1191), UniProt Q48SK9, EC 2.4.1.227
  Mur2Ac(oyl-L-Ala-gamma-D-Glu-L-Lys-D-Ala-D-Ala)-di-trans,octa-cis-undecaprenyl diphosphate + UDP-N-acetyl-alpha-D-glucosamine = beta-D-GlcNAc-(1->4)-Mur2Ac(oyl-L-Ala-gamma-D-Glu-L-Lys-D-Ala-D-Ala)-di-trans,octa-cis-undecaprenyl diphosphate + UDP + H(+) [RHEA:23192]
  Location: Cell membrane; Peripheral membrane protein; Cytoplasmic side
  Function: Cell wall formation. Catalyzes the transfer of a GlcNAc subunit on undecaprenyl-pyrophosphoryl-MurNAc-pentapeptide (lipid intermediate I) to form undecaprenyl-pyrophosphoryl-MurNAc-(pentapeptide)GlcNAc (lipid intermediate II).
  Evidence for the pathway: by sequence model
Member: Glutamate racemase, gene murI (M28_Spy0292), UniProt Q48V50, EC 5.1.1.3
  L-glutamate = D-glutamate [RHEA:12813]
  Function: Provides the (R)-glutamate required for cell wall biosynthesis.
  Evidence for the pathway: by sequence model

Pathway: peptidoglycan biosynthesis (cell wall biogenesis) in Streptococcus pyogenes serotype M28 (strain MGAS6180).
